MNXR184966: reaction in the MetaNetX namespace

Reaction: RNA-Containing-Uridine + H2O = an [RNA]-3'-uridine-3'-phosphate + 5Prime-OH-Terminated-RNAs
Not balanced or not checked.
Compounds:
- RNA-Containing-Uridine (MNXM1101104; seedM:cpd36867), C14H17N2O18P3*3, charge -3, SMILES [*]OP(=O)([O-])OC[C@H]1O[C@@H](N2C=CC(=O)NC2=O)[C@H](O)[C@@H]1OP(=O)([O-])OC[C@H]1O[C@@H]([*])[C@H](O)[C@@H]1OP(=O)([O-])O[*]
- H2O (WATER; mnx:WATER), H2O, charge 0, SMILES [H]O[H]
- an [RNA]-3'-uridine-3'-phosphate (MNXM1101132; metacycM:RNA-3prime-Uridine-3prime-P), C9H10N2O12P2*, charge -3, SMILES [*]OP(=O)([O-])OC[C@H]1O[C@@H](N2C=CC(=O)NC2=O)[C@H](O)[C@@H]1OP(=O)([O-])[O-]
- 5Prime-OH-Terminated-RNAs (MNXM729272; seedM:cpd22175), C5H8O7P*2, charge -1, SMILES [*]OP(=O)([O-])O[C@H]1[C@@H](O)[C@H]([*])O[C@@H]1CO

The same reaction in each source database:
- ModelSEED rxn43104: H2O + RNA-Containing-Uridine = H+ + 5Prime-OH-Terminated-RNAs + RNA-3prime-Uridine-3prime-P
